A glycan

[Properties]
Mass: 634.6
Composition: (Gal)1 (Glc)1 (LFuc)2

The glycan described above: Lactodifucotetraose
KEGG glycan G00335
Also called: LDFT; LD; (Gal)1 (Glc)1 (LFuc)2

[References]
Chaturvedi P et al. Fucosylated human milk oligosaccharides vary between individuals and over the course of lactation. Glycobiology 11:365-72 (2001) PMID:11425797
Oda Y et al. A new fungal lectin recognizing alpha(1-6)-linked fucose in the N-glycan. J Biol Chem 278:32439-47 (2003) PMID:12788923
Donald AS and Feeney J. Separation of human milk oligosaccharides by recycling chromatography. First isolation of lacto-N-neo-difucohexaose II and 3'-Galactosyllactose from this source. Carbohydr Res 178:79-91 (1988) PMID:3274083
Kobata A. The third chains of living organisms--a trail of glycobiology that started from the third floor of building 4 in NIH. Arch Biochem Biophys 426:107-21 (2004) PMID:15158661
